HSD17B14
Organism: Homo sapiens
Identifier: Q9BPX1
Protein name: L-fucose dehydrogenase

Regulation collected from pathway and interaction resources:
1. Binding partners, no direction known: BRIP1 [HINT, HuRI, IntAct; PMID 33961781, 32296183]; CA8 [HINT, HuRI, IntAct; PMID 25910212, 25416956, 27107012, 31515488, 32296183]; CDKN2D [HuRI, IntAct; PMID 25416956, 27107012, 32296183]; DDIT3 [HPRD, HuRI, IntAct, SPIKE; PMID 16189514, 27107012, 32296183]; DDIT3 [HPRD, HuRI, IntAct, SPIKE; PMID 16189514, 27107012, 32296183]; HSD17B14 [HINT, HPRD, HuRI, IntAct; PMID 17067289, 27362750, 16189514, 25416956, 27107012, 31515488, 32296183]; MPG [HINT, IntAct; PMID 25910212, 25416956, 31515488]; NTAQ1 [HPRD, HuRI, IntAct, SPIKE; PMID 16189514, 19060904, 25416956, 27107012, 31515488, 32296183, 17145710]; NUDT18 [HPRD, IntAct, SPIKE; PMID 16189514, 19060904, 17145710]; PHF1 [HuRI, IntAct; PMID 25416956, 31515488, 32296183]; PSMA1 [IntAct, SPIKE; PMID 19060904, 31515488]; TBC1D22B [HuRI, IntAct; PMID 25416956, 29892012, 32296183]

Intercellular roles and location: intracellular